MNXR197717: 3 phytase

Reaction: Myo Inositol hexakisphosphate (MNXM1364236) + H2O (WATER) = 1D-myo-inositol 1,2,4,5,6-pentakisphosphate (MNXM730292) + phosphate (MNXM9)
Not balanced or not checked.
Compounds:
- Myo Inositol hexakisphosphate (MNXM1364236; biggM:inoshp)
- H2O (WATER; mnx:WATER), H2O, charge 0, SMILES [H]O[H]
- 1D-myo-inositol 1,2,4,5,6-pentakisphosphate (MNXM730292; chebi:57798), C6H7O21P5, charge -10, SMILES O=P([O-])([O-])O[C@@H]1[C@@H](OP(=O)([O-])[O-])[C@H](OP(=O)([O-])[O-])[C@@H](O)[C@@H](OP(=O)([O-])[O-])[C@H]1OP(=O)([O-])[O-]
- phosphate (MNXM9; chebi:43474), HO4P, charge -2, SMILES [H]OP(=O)([O-])[O-]

The same reaction in each source database:
- BiGG PHYT3 (3 phytase): Phosphate + 1D myo inositol 1 3 4 5 6 pentakisphosphate C6H7O21P5 = H2O H2O + Myo Inositol hexakisphosphate C6H6O24P6
